Curated chemical-gene interactions, Comparative Toxicogenomics Database
Organism: Homo sapiens

Interactions in context:
- the compound inhibits the reaction [Mianserin results in increased expression of HTR2C protein] (PMID 18083778)
- the compound inhibits the reaction [Mirtazapine results in increased expression of HTR2C protein] (PMID 18083778)

Compound: 6-chloro-5-methyl-1-((2-(2-methylpyrid-3-yloxy)pyrid-5-yl)carbamoyl)indoline (MeSH C107820)
